Organism: Homo sapiens
Source: UniProt_location, locational category of intercellular communication
Parent category: plasma membrane

Members (4):
EPPK1, PALM, SLC28A2, ZG16B

Category: apicolateral cell membrane